MNXR118153: reaction in the MetaNetX namespace

Reaction: 5'-deoxyadenosine (MNXM1103313) + 2-methylbacteriohopanetetrol (MNXM35273) + cob(III)alamin (MNXM736798) + L-methionine (MNXM738804) = S-adenosyl-L-methionine (MNXM1363767) + Methylcobalamin (MNXM727391) + bacteriohopanetetrol (MNXM736036)
Mass and charge balanced.
Compounds:
- 5'-deoxyadenosine (MNXM1103313; chebi:17319), C10H13N5O3, charge 0, SMILES C[C@H]1O[C@@H](N2C=NC3=C2N=CN=C3N)[C@H](O)[C@@H]1O
- 2-methylbacteriohopanetetrol (MNXM35273; metacycM:CPD-14520), C36H64O4, charge 0, SMILES CC(CC[C@@H](O)[C@@H](O)[C@@H](O)CO)C1CC[C@@]2(C)C1CC[C@]1(C)C2CCC2[C@@]3(C)C[C@H](C)CC(C)(C)C3CC[C@]21C
- cob(III)alamin (MNXM736798; seedM:cpd31979), C62H87CoN13O14P, charge 0, SMILES CC1=C(C)C=C2C(=C1)N1C=[N+]2[C@H]2O[C@H](CO)[C@@H](OP(=O)([O-])O[C@H](C)CNC(=O)CC[C@@]3(C)C4=C(C)C5=[N+]6C(=CC7=C(CCC(N)=O)[C@](C)(CC(N)=O)C8=C(C)C9=[N+]%10[C@@](C)([C@@H]([C@@H]3CC(N)=O)N4[Co-2]16%10N78)[C@@](C)(CC(N)=O)[C@@H]9CCC(N)=O)C(C)(C)[C@@H]5CCC(N)=O)[C@H]2O
- L-methionine (MNXM738804; chebi:57844), C5H11NO2S, charge 0, SMILES CSCC[C@H]([NH3+])C(=O)[O-]
- S-adenosyl-L-methionine (MNXM1363767; chebi:59789), C15H23N6O5S, charge 1, SMILES C[S+](CC[C@H]([NH3+])C(=O)[O-])C[C@H]1O[C@@H](N2C=NC3=C2N=CN=C3N)[C@H](O)[C@@H]1O
- Methylcobalamin (MNXM727391; seedM:cpd12878), C63H90CoN13O14P, charge -1, SMILES CC1=C(C)C=C2C(=C1)N1C=[N+]2[C@H]2O[C@H](CO)[C@@H](OP(=O)([O-])O[C@H](C)CNC(=O)CC[C@@]3(C)C4=C(C)C5=[N+]6C(=CC7=C(CCC(N)=O)[C@](C)(CC(N)=O)C8=C(C)C9=[N+]%10[C@@](C)([C@@H]([C@@H]3CC(N)=O)N4[Co-3]16%10(C)N78)[C@@](C)(CC(N)=O)[C@@H]9CCC(N)=O)C(C)(C)[C@@H]5CCC(N)=O)[C@H]2O
- bacteriohopanetetrol (MNXM736036; metacycM:CPD-14519), C35H62O4, charge 0, SMILES CC(CC[C@@H](O)[C@@H](O)[C@@H](O)CO)C1CC[C@@]2(C)C1CC[C@]1(C)C2CCC2[C@@]3(C)CCCC(C)(C)C3CC[C@]21C
EC numbers: 2.1.1

The same reaction in each source database:
- MetaCyc RXN-13532: S-adenosyl-L-methionine + bacteriohopanetetrol + methylcob(III)alamin => 2-methylbacteriohopanetetrol + 5'-deoxyadenosine + L-methionine + cob(III)alamin
- ModelSEED rxn48104: S-Adenosyl-L-methionine + Methylcobalamin + 32,33,34,35-bacteriohopanetetrol = L-Methionine + 5'-Deoxyadenosine + cob(III)alamin + 2-methylbacteriohopane-32,33,34,35-tetrol
